GLT-tRNAs (cpd27101) in ModelSEED biochemistry

formula C28H35N11O21P3R, charge -2; SMILES *OP(=O)(O)OC[C@H]1O[C@@H](n2ccc(N)nc2=O)[C@H](O)[C@@H]1OP(=O)([O-])OC[C@H]1O[C@@H](n2ccc(N)nc2=O)[C@H](O)[C@@H]1OP(=O)([O-])OC[C@H]1O[C@@H](n2cnc3c(N)ncnc32)[C@H](O)[C@@H]1O

Synonyms: TRNA(GLT); a tRNAglu; tRNAglt

MetaCyc GLT-tRNAs

Formed in:
- H+ + Charged-GLT-tRNAs + Proteins-L-Threonines <=> GLT-tRNAs + a [protein]-3-O-(L-glutamyl)-L-threonine (rxn58125)
- Charged-GLT-tRNAs + Protein-Serines <=> L-Glutamate + H+ + GLT-tRNAs + Thyroglobulin-aminoacrylates (rxn58308)
- Charged-GLT-tRNAs + Proteins-L-Threonines <=> L-Glutamate + H+ + GLT-tRNAs + a [protein]-dehydrobutyrine (rxn58339)
- H+ + Charged-GLT-tRNAs + Protein-Serines <=> GLT-tRNAs + a [protein]-3-O-(L-glutamyl)-L-serine (rxn60521)
Consumed in:
- ATP + L-Glutamate + GLT-tRNAs <=> PPi + AMP + H+ + Charged-GLT-tRNAs (rxn19824, EC 6.1.1.17)
- NADP + L-Glutamate1-semialdehyde + GLT-tRNAs <=> NADPH + 2 H+ + Charged-GLT-tRNAs (rxn19846, EC 1.2.1.70)
- ATP + L-Glutamate + GLT-tRNAs <=> PPi + AMP (rxn47732, EC 6.1.1.17)
- NADP + L-Glutamate1-semialdehyde + GLT-tRNAs <=> NADPH + H+ (rxn47856, EC 1.2.1.70)